Neurotransmitter release cycle
Bos taurus pathway, WikiPathways WP3192
This pathway was inferred from Homo sapiens pathway WP1871 with a 84.0% conversion rate.
Classified as: signaling pathway pertinent to the brain and nervous system; signaling pathway

Neurotransmitter is stored in the synaptic vesicle in the pre-synaptic terminal prior to its release in the synaptic cleft upon depolarization of the pre-synaptic membrane. The release of the neurotransmitter is a multi-step process that is controlled by electrical signals passing through the axons in form of action potential. Neurotransmitters include glutamate, acetylcholine, nor-epinephrine,  dopamine and seratonin. Each of the neurotransmitter cycle is independently described.Original Pathway at Reactome.

Steps of the pathway (the order is not curated; it follows the arrows of the diagram):
1. L-Gln => L-Gln (Reactome REACT_13703; Glutamine in neurons is transported into mitochondrial matrix by an unknown transporter. Because this enzyme is not yet identified, it is represented as a black box event.)
2. Glu => L-Glu (Reactome REACT_13790; Glutamate from the mitochondrial matrix is transported back into the cytosol, to be loaded into synaptic vesicles. Solute carrier 25 is a mitochondrial glutamate transporter known to transport glutamate, but it is unclear if this protein is involved in the transport of glutamate in neurons.)
3. DA => DA (catalysed by SLC18A2; Reactome REACT_15524; Dopamine is transported from the cytosol into the reacidified clathrin sculpted monoamine transport vesicle by membranous vesicular monoamine transporter; PMID 8095030, 17766642)
4. Docked serotonin loaded synaptic vesicle => 5HT + SLC18A2 + RIMS1 + SYT1 + Synapsin + RAB3A + SNARE complex + CPLX1 + STXBP1-1 (catalysed by Docked serotonin loaded synaptic vesicle; Reactome REACT_15503; The trimeric complex formed between V-SNARE (VAMP) and the T-SNAREs (syntaxin and SNAP 25) after priming step is called transSNARE complex because the members of each group lie on the opposide side of the membrane, plasmamembrane side and the vesicular membrane side. Ca2+ influx through the Voltage gated Calcium Channels (VGCC) initaites the process of fusion of the synaptic vesicle in the presynaptic cell. The rise in Ca2+ leads to the activation of Protein Kinase A through rise in cAMP. Synaptotagmin, a Ca2+ sensor proetin also plays a role in the fusion process. Following fusion the members of V and T SNARES lie on the same membrane formin the cis-SNARES. The fusion of release causes the release of the neurotransmitter into the synaptic cleft.; PMID 12519779, 17478680, 17891149)
5. H₂O + L-Gln => Glu + NH₄⁺ (catalysed by GLS dimers; Reactome REACT_1700; Mitochondrial glutaminase (GLS) catalyzes the hydrolysis of glutamine to yield glutamate and ammonia. Two GLS enzymes have been identified, one abundantly expressed in the liver (GLS - Elgadi et al. 1999) and one abundantly expressed in kidney (GLS2 - Gomez-Fabre et al. 2000). Their biochemical properties are similar. The enzymes are inferred to function as dimers based on unpublished crystallographic data for GLS (PDB 3CZD) and studies of glutaminase enzyme purified from Ehrlich Ascites cells (Quesada et al. 1988).; PMID 11015561, 10620514, 3214421)
6. ATP + H⁺ => ADP + Pi + H⁺ (Reactome REACT_15379; Loading of the monoamine vesicle is preceded by acidifcation of the vesicle by ATPAse.; PMID 10864948)
7. L-Gln + Na⁺ => L-Gln + Na⁺ (catalysed by SLC38A2; Reactome REACT_13763; Glutamine uptake in neurons is carried out by Na+-dependant system A neutral amino acid transporter (Melone et al. 2006).; PMID 16616430, 11756489)
8. Na⁺ + Cho => Cho + Na⁺ (catalysed by SLC5A7; Reactome REACT_15552; Choline transporter symports Na ion and Choline from the extracellular region into the cytosol. The choline transporters are located in the nerve terminals of cholinergic neurons.; PMID 11068039)
9. H⁺ + ATP => H⁺ + ADP (Reactome REACT_13770; The proton gradient for the acetylcholine uptake is provided by vH+ type ATPase pump located in the acetylcholine vesicular membrane.; PMID 7401925)
10. Cho + Ac-CoA => CoA-SH + AcCho (catalysed by CHAT; Reactome REACT_15484; In the cytosol, choline O-acetyltransferase (CHAT) acetylates choline (Cho) to produce acetylcholine (AcCho) (Toussaint 1992). AcCho is synthesised in the cytoplasm of cholinergic neurons from acetyl-CoA and Cho by CHAT enzyme.; PMID 1339386)
11. H⁺ + Empty Acetylcholine Synaptic Vesicle + AcCho => Acetylcholine Loaded Synaptic Vesicle + H⁺ (catalysed by SLC18A3; Reactome REACT_15317; Acetylcholine is actively transported from the cytosol to the lumen of the clathrin sculpted synaptic vesicle by vesicular acetylcholine transporter. Two protons are exchanged for 1 molecule of acetylcholine. The vesicular acetylcholine transporter is located in the membrane of the clathrin sculpted synaptic vesicle.; PMID 8071310)
12. CPLX1 + Synapsin + STX1A + SNAP25 + STXBP1-1 + Rab3-RIM complex + Serotonin loaded synaptic vesicle => RAB3A + Docked serotonin loaded synaptic vesicle (catalysed by Serotonin loaded synaptic vesicle; Reactome REACT_15338; Serotonin loaded synaptic vesicles are docked, inside the synapse in the presynaptic cell, close to the plasmamembrane. The docking brings the vesicles in close proximity to the release site to fascilitate the release of serotonin. Some of the molecules involved in the docking process are Munc 18, Rab3a, Rab 3 interacting molecule (RIM). The priming reaction brings docked but unprimed synaptic vesicles into a releaseable pool. Priming involes formation of the trimeric SNARE complex between two plasmamembrane proteins SNAP25 and Syntaxin and vesicular membrane protein, VAMP2.; PMID 15935055, 17989281, 9701566)
13. H₂O + O₂ + NAd => 3-Methoxy-4-hydroxyphenylglycol + H₂O₂ + NH₃ (catalysed by MAOA-FAD complex; Reactome REACT_15390; Noradrenaline is degraded by Monoamine oxidase A, which contains FAD as a cofactor. Monoamine oxidase is located in the outer mitochondrial membrane facing the cytoplasmic site. Monoamine xoidase functions as a monomer and is functional both is astrocyes and neurons.; PMID 8211186)
14. CPLX1 + STXBP1-1 + SNAP25 + Rab3-RIM complex + Dopamine loaded synaptic vesicle + STX1A + Synapsin => Docked dopamine loaded synaptic vesicle (catalysed by Dopamine loaded synaptic vesicle; Reactome REACT_15517; Dopamine loaded synaptic vesicles are docked, inside the synapse in the presynaptic cell, close to the plasmamembrane. The docking brings the vesicles in close proximity to the release site to fascilitate the release of dopamine. Some of the molecules involved in the docking process are Munc 18, Rab3a, Rab 3 interacting molecule (RIM). The priming reaction brings docked but unprimed synaptic vesicles into a releaseable pool. Priming involes formation of the trimeric SNARE complex between two plasmamembrane proteins SNAP25 and Syntaxin and vesicular membrane protein, VAMP2.; PMID 18617632, 17989281, 15935055, 9701566)
15. STX1A + Noradrenalin loaded synaptic vesicle + CPLX1 + SNAP25 + RIMS1 + STXBP1-1 => Docked Noradrenalin loaded synaptic vesicle (catalysed by Noradrenalin loaded synaptic vesicle; Reactome REACT_15411; Docking and priming of clathrin sculpted Noradrenaline loaded transport vesicle occurs once the synaptic vesicle has moved from the cytoplasm to a region apposed to the plasma membrane. The details of the docking and priming recation have been worked out using synaptic vesicle loaded with glutamate and similar reactions may occur during the transport cycle of noradrenaline. The vesicle is held in close apposition to the plasma membrane by several proteins that bridge the synaptic vesicle to the plasma membrane. Some of these proteins are in the plasma membrane while others are in the synaptic vesicle. Vesicle fusion is preceded by a priming event where molecular interactions between the docked vesicle and the plasma membrane undergo changes. The molecules in the docking and the priming process are known, however, the exact sequence and the precise molecular changes involved in docking and priming are not well dissected. In this reaction the process of docking and priming has been condensed. It is known that Munc18 along with its interactors is critical for membrane docking and fusion events while Munc 13 along with its interacting proteins is central to priming. Munc 13 could act as a positive regulator for the priming recation. Finally the primed fusion complex is clamped in the pre-fusion form by a Complexin. Complexins are Ca2+ independent cytosolic proteins that bind to partly or fully assembled SNARE complexes. Complexins play both a positive and a negative role in the release process.; PMID 9701566, 17301226, 15935055)
16. Empty Glutamate Synaptic Vesicle + L-Glu => Glutamate loaded synaptic vesicle (catalysed by Empty Glutamate Synaptic Vesicle; Reactome REACT_12503; Nascent synaptic vesicles are loaded with glutamate by VGLUT1 to form glutamate containing synaptic vesicles. This process occurs while the synaptic vesicle is in the cytosol.; PMID 11001057, 18215623)
17. RIMS1 + STXBP1-1 + STX1A + SNAP25 + CPLX1 + Glutamate loaded synaptic vesicle => Docked Glutamate Loaded Synaptic Vesicle (promoted by UNC13B; catalysed by Glutamate loaded synaptic vesicle; Reactome REACT_12617; Docking occurs once the synaptic vesicle has moved from the cytoplasm to a region apposed to the plasma membrane. The vesicle is held in close apposition to the plasma membrane by several proteins that bridge the synaptic vesicle to the plasma membrane. Some of these proteins are in the plasma membrane while others are in the synaptic vesicle. Vesicle fusion is preceded by a priming event where molecular interactions between the docked vesicle and the plasma membrane undergo changes. The molecules in the docking and the priming process are known, however, the exact sequence and the precise molecular changes involved in docking and priming are not well dissected. In this reaction the process of docking and priming has been condensed. It is known that Munc18 along with its interactors is critical for membrane docking and fusion events while Munc 13 along with its interacting proteins is central to priming. Munc 13 could act as a positive regulator for the priming recation. Finally the primed fusion complex is clamped in the pre-fusion form by a Complexin. Complexins are Ca2+ independent cytosolic proteins that bind to partly or fully assembled SNARE complexes. Complexins play both a positive and a negative role in the release process.; PMID 9701566, 10440375, 17989281, 15935055)
18. RIMS1 + STX1A + CPLX1 + STXBP1-1 + SNAP25 + Acetylcholine Loaded Synaptic Vesicle => Docked acetylcholine loaded Synaptic Vesicle (catalysed by Acetylcholine Loaded Synaptic Vesicle; Reactome REACT_15483; Docking and priming of clathrin sculpted acetylcholine loaded transport vesicle occurs once the synaptic vesicle has moved from the cytoplasm to a region apposed to the plasma membrane. The details of the docking and priming reaction have been worked out using synaptic vesicles loaded with glutamate and similar reactions may occur during the transport cycle of acetylcholine. The vesicle is held in close apposition to the plasma membrane by several proteins that bridge the synaptic vesicle to the plasma membrane. Some of these proteins are in the plasma membrane while others are in the synaptic vesicle. Vesicle fusion is preceded by a priming event where molecular interactions between the docked vesicle and the plasma membrane undergo changes. The molecules in the docking and the priming process are known, however, the exact sequence and the precise molecular changes involved in docking and priming are not well dissected. In this reaction the process of docking and priming has been condensed. It is known that Munc18 along with its interactors is critical for membrane docking and fusion events while Munc 13 along with its interacting proteins is central to priming. Munc 13 could act as a positive regulator for the priming recation. Finally the primed fusion complex is clamped in the pre-fusion form by a Complexin. Complexins are Ca2+ independent cytosolic proteins that bind to partly or fully assembled SNARE complexes. Complexins play both a positive and a negative role in the release process.; PMID 9701566, 10440375, 17989281, 15935055)
19. Docked dopamine loaded synaptic vesicle => SNARE complex + DA + CPLX1 + Synapsin + SYT1 + STXBP1-1 + SLC18A2 + RAB3A + RIMS1 (catalysed by Docked dopamine loaded synaptic vesicle; Reactome REACT_15533; The trimeric complex formed between V-SNARE (VAMP) and the T-SNAREs (syntaxin and SNAP 25) after priming step is called transSNARE complex because the members of each group lie on the opposide side of the membrane, plasmamembrane side and the vesicular membrane side. Ca2+ influx through the Voltage gated Calcium Channels (VGCC) initaites the process of fusion of the synaptic vesicle in the presynaptic cell. The rise in Ca2+ leads to the activation of Protein Kinase A through rise in cAMP. Synaptotagmin, a Ca2+ sensor proetin also plays a role in the fusion process. Following fusion the members of V and T SNARES lie on the same membrane formin the cis-SNARES. The fusion of release causes the release of the neurotransmitter into the synaptic cleft.; PMID 12519779, 17478680, 17891149)
20. Docked Noradrenalin loaded synaptic vesicle => STXBP1-1 + Rab3-RIM complex + NAd + SYT1 + SLC18A2 + SNARE complex + CPLX1 (catalysed by Docked Noradrenalin loaded synaptic vesicle; Reactome REACT_15448; Once vesicles are docked, primed and ready to be released fusion of the synaptic vesicle with the plasma membrane can be triggered by an influx of Ca2+ through the voltage gated Ca2+ channels (N, P/Q and R type). Ca2+ influx initiates a cascade of events in which the Ca2+ sensing protein, synaptotagmin-1 (sty-1) is central. Sty-1 promotes the membrane fusion between the synaptic vesicle and the plasma membrane by Ca2+ dependant induction of membrane curvature. Synaptotagmin competes with SNARE complex binding in a Ca2+ dependent manner thereby displacing complexin-1 and causing membrane curvature and fusion of the synaptic vesicle with the plasma membrane. The fusion is characterized by the formation of a trans SNARE complex in which SNAP 25, syntaxin and synaptobrevin along with VGLUT1, the glutamate transporter, synaptotagmin, and Rab3a either become a part of the plasma membrane or membrane delimited in the vesicular membrane. Vesicle fusion ultimately results in the release of the noradrenalin into the synaptic cleft.; PMID 12519779, 17478680, 17891149)
21. Docked Glutamate Loaded Synaptic Vesicle => STXBP1-1 + CPLX1 + SNARE complex + Glu + SLC17A7 + Rab3-RIM complex + SYT1 (catalysed by Docked Glutamate Loaded Synaptic Vesicle; Reactome REACT_12411; Once vesicles are docked, primed and ready to be released fusion of the synaptic vesicle with the plasma membrane can be triggered by an influx of Ca2+ through the voltage gated Ca2+ channels (N, P/Q and R type). Ca2+ influx initiates a cascade of events in which the Ca2+ sensing protein, synaptotagmin-1 (sty-1) is central. Sty-1 promotes the membrane fusion between the synaptic vesicle and the plasma membrane by Ca2+ dependant induction of membrane curvature. Synaptotagmin competes with SNARE complex binding in a Ca2+ dependent manner thereby displacing complexin-1 and causing membrane curvature and fusion of the synaptic vesicle with the plasma membrane. The fusion is characterized by the formation of a trans SNARE complex in which SNAP 25, syntaxin and synaptobrevin along with VGLUT1, the glutamate transporter, synaptotagmin, and Rab3a either become a part of the plasma membrane or membrane delimited in the vesicular membrane. Vesicle fusion ultimately results in the release of the glutamate into the synaptic cleft.; PMID 12519779, 17478680, 17891149)
22. Docked acetylcholine loaded Synaptic Vesicle => Rab3-RIM complex + CPLX1 + SYT1 + AcCho + SLC18A3 + STXBP1-1 + SNARE complex (catalysed by Docked acetylcholine loaded Synaptic Vesicle; Reactome REACT_15404; Once vesicles are docked, primed and ready to be released fusion of the synaptic vesicle with the plasma membrane can be triggered by an influx of Ca2+ through the voltage gated Ca2+ channels (N, P/Q and R type). Ca2+ influx initiates a cascade of events in which the Ca2+ sensing protein, synaptotagmin-1 (sty-1) is central. Sty-1 promotes the membrane fusion between the synaptic vesicle and the plasma membrane by Ca2+ dependant induction of membrane curvature. Synaptotagmin competes with SNARE complex binding in a Ca2+ dependent manner thereby displacing complexin-1 and causing membrane curvature and fusion of the synaptic vesicle with the plasma membrane. The fusion is characterized by the formation of a trans SNARE complex in which SNAP 25, syntaxin and synaptobrevin along with VGLUT1, the glutamate transporter, synaptotagmin, and Rab3a either become a part of the plasma membrane or membrane delimited in the vesicular membrane. Vesicle fusion ultimately results in the release of the acetylcholine into the synaptic cleft.; PMID 12519779, 17478680, 17891149)
23. 5HT => 5HT (catalysed by SLC18A2; Reactome REACT_15486; Serotonin is loaded into the clathrin sculpted monoamine transport vesicle by vesicular monoamine transporter.)
24. NAd => NAd (catalysed by OCT2; Reactome REACT_15472; Noradrenaline is cleared from the synaptic cleft by Noaradrenaline uptake transporter. This reaction is carried out by neurons as well as astrocytes.; PMID 9260930)
25. Glu => L-Glu (catalysed by Neuronal EAATs; Reactome REACT_13574; Excess L-Glutamate released by the pre-synaptic neuron in the synaptic cleft is cleared by high affinity transporters called the excitatory amino acid transporters (EAATs) to terminate synaptic actions of the neurotransmitter and to recycle these molecules. Five types of EAATs have been identified EAAT1-EAAT5 in the mammalian CNS. EAAT1 and EAAT2 are mainly expressed by astrocytes whereas EAAT3 and EAAT4 are predominantly neuronal. EAAT3 are expressed throughout the CNS however, EAAT4 is predominantly localized to purkinje cells. EAAT5 are expressed rod photoreceptor and bipolar cells of retina. Astrocytic EAATs are expressed in astrocytes in close apposition to the synapses and neuronal EAATs are expressed in the extra-synaptic or peri-synaptic locations on the neurons. Astrocytic EAATs are responsible for majority of the glutamate uptake, neuronal transporters are responsible for glutamate clearance in specialized synapses in cerebellum where the spatial relationship between the glutamate receptors and EAATs is altered and glutamate receptors are expressed in the peri-synaptic region.; PMID 16212990)

Also drawn, without a connecting line: SNAP25:RAB3A:STX1A:RIMS1 complex; STX1A:VAMP2:SNAP25 complex; SYT1:SLC18A2:VAMP2:CPLX1 [cytosol]:STXBP1-1 [cytosol]:RAB3A:DA [clathrin-sculpted monoamine transport vesicle lumen] complex; SLC17A7:VAMP2:RAB3A:SYT1 complex; STXBP1-1 [cytosol]; MAOA:FAD [mitochondrial outer membrane] complex; SNAP25:SLC18A2:STXBP1-1 [cytosol]:SYT1:CPLX1 [cytosol]:RAB3A:STX1A:5HT [clathrin-sculpted monoamine transport vesicle lumen]:VAMP2:RIMS1 complex; RAB3A:RIMS1 complex; SLC18A3:O-acetylcholine [clathrin-sculpted acetylcholine transport vesicle lumen]:VAMP2:SYT1:RAB3A complex; RAB3A:VAMP2:SYT1:DA [clathrin-sculpted monoamine transport vesicle lumen]:SLC18A2 complex; RIMS1:RAB3A complex; RAB3A:SYT1:NAd [clathrin-sculpted glutamate transport vesicle lumen]:SLC18A2:VAMP2 complex; STX1A:SYT1:SLC18A3:SNAP25:O-acetylcholine [clathrin-sculpted acetylcholine transport vesicle lumen]:VAMP2:RAB3A complex; STX1A:SNAP25:RIMS1:CPLX1 [cytosol]:RAB3A:VAMP2:Glu [clathrin-sculpted glutamate transport vesicle lumen]:SLC17A7:SYT1 complex; RIMS1:CPLX1 [cytosol]:STXBP1-1 [cytosol] complex; SNAP25:VAMP2:STX1A complex; VAMP2:SNAP25:STX1A complex; RAB3A:SLC18A3:SYT1:VAMP2 complex; VAMP2:STX1A:SNAP25 complex; VAMP2:SYT1:5HT [clathrin-sculpted monoamine transport vesicle lumen]:RAB3A:SLC18A2 complex; SYT1:Glu [clathrin-sculpted glutamate transport vesicle lumen]:VAMP2:SLC17A7:RAB3A complex; RIMS1:STX1A:NAd [clathrin-sculpted glutamate transport vesicle lumen]:SYT1:RAB3A:SLC18A2:STXBP1-1 [cytosol]:VAMP2:SNAP25:CPLX1 [cytosol] complex; SLC22A2

Gene products (16): SNAP25, RAB3A, STX1A, RIMS1, SLC18A3, SLC18A2, VAMP2, SYT1, MAOA, CPLX1, CHAT, SLC17A7, SLC38A2, SLC5A7, UNC13B, SLC22A2

Small molecules: NAd, DA, NH₄⁺, H₂O, ADP, O-acetylcholine [clathrin-sculpted acetylcholine transport vesicle lumen], H₂O₂, Cho, 3-Methoxy-4-hydroxyphenylglycol, NH₃, Na⁺, Glu, ATP, NAd [clathrin-sculpted glutamate transport vesicle lumen], L-Gln, 5HT, Glu [clathrin-sculpted glutamate transport vesicle lumen], AcCho, L-Glu, O₂, 5HT [clathrin-sculpted monoamine transport vesicle lumen], H⁺, CoA-SH, Ac-CoA, Pi, FAD [mitochondrial outer membrane], DA [clathrin-sculpted monoamine transport vesicle lumen]

Linked pathways: GABA synthesis, release, reuptake and degradation
Diagram labels: Noradrenalin loaded synaptic vesicle [clathrin-coated endocytic vesicle]; SNARE complex [plasma membrane]; Rab3-RIM complex [plasma membrane]; Acetylcholine Loaded Synaptic Vesicle [cytosol]; Dopamine loaded synaptic vesicle [clathrin-sculpted monoamine transport vesicle membrane]; MAOA-FAD complex [mitochondrial outer membrane]; Empty Glutamate Synaptic Vesicle [cytosol]; Serotonin loaded synaptic vesicle [clathrin-sculpted monoamine transport vesicle membrane]; Empty Acetylcholine Synaptic Vesicle [cytosol]; Docked Noradrenalin loaded synaptic vesicle [plasma membrane]; Glutamate loaded synaptic vesicle [cytosol]; Docked dopamine loaded synaptic vesicle [plasma membrane]; Docked serotonin loaded synaptic vesicle [plasma membrane]; Docked Glutamate Loaded Synaptic Vesicle [plasma membrane]; Docked acetylcholine loaded Synaptic Vesicle [plasma membrane]
Notes on components:
- RAB3A: Rab3A, located in the synaptic vesicle membrane, interacts with RIM ( Rab3A interacting Molecule) and with Doc2. These interactions are beleived to initiate the process of priming which precedes the fuison of the synaptic vesicle with the plasma membrane.
- STXBP1-1 [cytosol]: Munc 18 interacts with syntaxin in the plasma membrane, with Mint (Munc 18 interacting) which in turn interacts with CASK and neurexins. Munc18 also interacts with granulophilin. Granulophilin is interacts simultaneously with syntaxin and Munc18. These interactions are believed to be involved in the docking of the synaptic vesicle to the plasma membrane. However, the sequence of events is unclear.
- STXBP1-1: Munc 18 interacts with syntaxin in the plasma membrane, with Mint (Munc 18 interacting) which in turn interacts with CASK and neurexins. Munc18 also interacts with granulophilin. Granulophilin is interacts simultaneously with syntaxin and Munc18. These interactions are believed to be involved in the docking of the synaptic vesicle to the plasma membrane. However, the sequence of events is unclear.
- Rab3-RIM complex: Rab3A, located in the synaptic vesicle membrane, interacts with RIM ( Rab3A interacting Molecule) and with Doc2. These interactions are beleived to initiate the process of priming which precedes the fuison of the synaptic vesicle with the plasma membrane.
- [GABA synthesis, release, reuptake and degradation]: GABA is a major inhibitory neurotransmitter in the mammalian central nervous system. GABA modulates neuronal excitability throughout the nervous system. Disruption of GABA neurotransmission leads to many neurological diseases including epilepsy and a general anxiety disorder. GABA is synthesized by two distinct enzymes GAD67 and GAD65 that differ in their cellular localization, functional properties and co-factor requirements. GABA synthesized by GAD65 is used for neurotransmission whereas GABA synthesized by GAD67 is used for processes other than neurotransmission such as synaptogenesis and protection against neuronal injury. GABA is loaded into synaptic vesicle with the help of vesicular inhibitory amino acid transporter or VGAT. GAD65 and VGAT are functionally linked at the synaptic vesicle membrane and GABA synthesized by GAD65 is preferentially loaded into the synaptic vesicle over GABA synthesized in cytoplasm by GAD67.The GABA loaded synaptic vesicles are docked at the plasma membrane with the help of the SNARE complexes and primed by interplay between various proteins including Munc18, complexin etc. Release of GABA loaded synaptic vesicle is initiated by the arrival of action potential at the presynaptic bouton and opening of N or P/Q voltage gated Ca2+ channels. Ca2+ influx results in Ca2+ binding by synaptobrevin, which is a part of the SNARE complex that also includes SNAP25 and syntaxin, leading to synaptic vesicle fusion. Release of GABA in the synaptic cleft leads to binding of GABA by the GABA receptors and post ligand binding events.
- OCT2: This CandidateSet contains sequences identified by William Pearson's analysis of Reactome catalyst entities. Catalyst entity sequences were used to identify analagous sequences that shared overall homology and active site homology. Sequences in this Candidate set were identified in an April 24, 2012 analysis.
- Docked acetylcholine loaded Synaptic Vesicle: Acetylcholine synaptic vesicle contains Rab3 ( GTPase), synaptobrevin/VAMP ( V-SNARE), VGLUT1 (Glutamate transporter) and synpatotagmin which is beleived to be a Ca2+ sensor and plays a role in the synaptic vesicle fusion process.
- Docked Glutamate Loaded Synaptic Vesicle: Glutamate synaptic vesicle contains Rab3 ( GTPase), synaptobrevin/VAMP ( V-SNARE), VGLUT1 (Glutamate transporter) and synpatotagmin which is beleived to be a Ca2+ sensor and plays a role in the synaptic vesicle fusion process.
Literature for components:
- STXBP1-1 [cytosol]: PMID 11010978
- STXBP1-1: PMID 11010978
- Rab3-RIM complex: PMID 11278839, 12871946
- [GABA synthesis, release, reuptake and degradation]: PMID 16787421, 19428801
References:
- Gopalakrishnan A, Sievert M, Ruoho AE. Identification of the substrate binding region of vesicular monoamine transporter-2 (VMAT-2) using iodoaminoflisopolol as a novel photoprobe. . PMID 17766642
- Riento K, Galli T, Jansson S, Ehnholm C, Lehtonen E, Olkkonen VM. Interaction of Munc-18-2 with syntaxin 3 controls the association of apical SNAREs in epithelial cells. . PMID 9701566
- Surratt CK, Persico AM, Yang XD, Edgar SR, Bird GS, Hawkins AL, Griffin CA, Li X, Jabs EW, Uhl GR. A human synaptic vesicle monoamine transporter cDNA predicts posttranslational modifications, reveals chromosome 10 gene localization and identifies TaqI RFLPs. . PMID 8095030
- Okuda T, Haga T. Functional characterization of the human high-affinity choline transporter. . PMID 11068039
- Dulubova I, Khvotchev M, Liu S, Huryeva I, Südhof TC, Rizo J. Munc18-1 binds directly to the neuronal SNARE complex. . PMID 17301226
- Gorboulev V, Ulzheimer JC, Akhoundova A, Ulzheimer-Teuber I, Karbach U, Quester S, Baumann C, Lang F, Busch AE, Koepsell H. Cloning and characterization of two human polyspecific organic cation transporters. . PMID 9260930
- Augustin I, Rosenmund C, Südhof TC, Brose N. Munc13-1 is essential for fusion competence of glutamatergic synaptic vesicles. . PMID 10440375
- Edwards RH. The neurotransmitter cycle and quantal size. . PMID 17880890
- Takamori S, Riedel D, Jahn R. Immunoisolation of GABA-specific synaptic vesicles defines a functionally distinct subset of synaptic vesicles. . PMID 10864948
- Buddhala C, Hsu CC, Wu JY. A novel mechanism for GABA synthesis and packaging into synaptic vesicles. . PMID 19428801
- Seal RP, Akil O, Yi E, Weber CM, Grant L, Yoo J, Clause A, Kandler K, Noebels JL, Glowatzki E, Lustig LR, Edwards RH. Sensorineural deafness and seizures in mice lacking vesicular glutamate transporter 3. . PMID 18215623
- Sun L, Bittner MA, Holz RW. Rim, a component of the presynaptic active zone and modulator of exocytosis, binds 14-3-3 through its N terminus. . PMID 12871946
- Quesada AR, Sanchez-Jimenez F, Perez-Rodriguez J, Marquez J, Medina MA, Nuñez de Castro I. Purification of phosphate-dependent glutaminase from isolated mitochondria of Ehrlich ascites-tumour cells. . PMID 3214421
- Meera P, Dodson PD, Karakossian MH, Otis TS. Expression of GFP-tagged neuronal glutamate transporters in cerebellar Purkinje neurons. . PMID 16212990
- Takamori S, Rhee JS, Rosenmund C, Jahn R. Identification of a vesicular glutamate transporter that defines a glutamatergic phenotype in neurons. . PMID 11001057
- Schoch S, Gundelfinger ED. Molecular organization of the presynaptic active zone. . PMID 16865347
- Barclay JW, Craig TJ, Fisher RJ, Ciufo LF, Evans GJ, Morgan A, Burgoyne RD. Phosphorylation of Munc18 by protein kinase C regulates the kinetics of exocytosis. . PMID 12519779
- Toussaint JL, Geoffroy V, Schmitt M, Werner A, Garnier JM, Simoni P, Kempf J. Human choline acetyltransferase (CHAT): partial gene sequence and potential control regions. . PMID 1339386
- Erickson JD, Varoqui H, Schäfer MK, Modi W, Diebler MF, Weihe E, Rand J, Eiden LE, Bonner TI, Usdin TB. Functional identification of a vesicular acetylcholine transporter and its expression from a "cholinergic" gene locus. . PMID 8071310
- Martens S, Kozlov MM, McMahon HT. How synaptotagmin promotes membrane fusion. . PMID 17478680
- Khvotchev M, Dulubova I, Sun J, Dai H, Rizo J, Südhof TC. Dual modes of Munc18-1/SNARE interactions are coupled by functionally critical binding to syntaxin-1 N terminus. . PMID 17989281
- Chaudhry FA, Schmitz D, Reimer RJ, Larsson P, Gray AT, Nicoll R, Kavanaugh M, Edwards RH. Glutamine uptake by neurons: interaction of protons with system a transporters. . PMID 11756489
- Melone M, Varoqui H, Erickson JD, Conti F. Localization of the Na(+)-coupled neutral amino acid transporter 2 in the cerebral cortex. . PMID 16616430
- Toonen RF, de Vries KJ, Zalm R, Südhof TC, Verhage M. Munc18-1 stabilizes syntaxin 1, but is not essential for syntaxin 1 targeting and SNARE complex formation. . PMID 15935055
- Stein A, Radhakrishnan A, Riedel D, Fasshauer D, Jahn R. Synaptotagmin activates membrane fusion through a Ca2+-dependent trans interaction with phospholipids. . PMID 17891149
- Mueller HT, Borg JP, Margolis B, Turner RS. Modulation of amyloid precursor protein metabolism by X11alpha /Mint-1. A deletion analysis of protein-protein interaction domains. . PMID 11010978
- Michaelson DM, Angel I. Determination of delta pH in cholinergic synaptic vesicles: its effect on storage and release of acetylcholine. . PMID 7401925
- Brunner HG, Nelen M, Breakefield XO, Ropers HH, van Oost BA. Abnormal behavior associated with a point mutation in the structural gene for monoamine oxidase A. . PMID 8211186
- Sun L, Bittner MA, Holz RW. Rab3a binding and secretion-enhancing domains in Rim1 are separate and unique. Studies in adrenal chromaffin cells. . PMID 11278839
- Elgadi KM, Meguid RA, Qian M, Souba WW, Abcouwer SF. Cloning and analysis of unique human glutaminase isoforms generated by tissue-specific alternative splicing. . PMID 11015561
- Bak LK, Schousboe A, Waagepetersen HS. The glutamate/GABA-glutamine cycle: aspects of transport, neurotransmitter homeostasis and ammonia transfer. . PMID 16787421
- Binda F, Dipace C, Bowton E, Robertson SD, Lute BJ, Fog JU, Zhang M, Sen N, Colbran RJ, Gnegy ME, Gether U, Javitch JA, Erreger K, Galli A. Syntaxin 1A interaction with the dopamine transporter promotes amphetamine-induced dopamine efflux. . PMID 18617632
- Gómez-Fabre PM, Aledo JC, Del Castillo-Olivares A, Alonso FJ, Núñez De Castro I, Campos JA, Márquez J. Molecular cloning, sequencing and expression studies of the human breast cancer cell glutaminase. . PMID 10620514
- Becherer U, Rettig J. Vesicle pools, docking, priming, and release. . PMID 16819626
- Sudhof TC. The synaptic vesicle cycle. . PMID 15217342